One subsystem of OptFlux repository model iCY1106, a genome-scale metabolic model of an organism that the file does not name: 28 reactions and 39 genes.

1. glycerol-3-phosphate dehydrogenase (NAD[c] +), EC 1.1.1.8
   2 H+ + glycerone phosphate + NADH → nad+ + glycerol 3-phosphate  (cytoplasm)
   Genes: (MA-297-214) or (MA-090-169)

2. glycerol-3-phosphate dehydrogenase, EC 1.1.5.3
   FAD + glycerol 3-phosphate → H+ + FADH2 + glycerone phosphate  (mitochondrion)
   Genes: MA-184-87

3. elongation of very long chain fatty acids protein 2, EC 2.3.1.-
   acyl-coa + Acylglycerophosphoinositol ⇌ 4 H+ + CoA + 1-phosphatidyl-1d-myo-inositols  (cytoplasm)
   Genes: MA-095-2

4. elongation of very long chain fatty acids protein 2, EC 2.3.1.-
   acyl-coa + 1-Acyl-sn-glycero-3-phosphoglycerol ⇌ 5 H+ + CoA + phosphatidylglycerol  (cytoplasm)
   Genes: MA-120-272

5. phosphatidylserine decarboxylase, EC 4.1.1.65
   H+ + phosphatidylserine → CO2 + phosphatidylethanolamine  (extracellular)
   Genes: MA-153-630

6. phosphatidylserine decarboxylase, EC 4.1.1.65
   H+ + phosphatidylserine → CO2 + phosphatidylethanolamine  (mitochondrion)
   Genes: MA-297-259

7. elongation of very long chain fatty acids protein 2, EC 2.3.1.-
   2 H+ + 0.342 hexadecanoyl-coa + 0.067 octadecanoyl-coa + 0.0043 Eicosanoyl-CoA + 0.026 Docosanoyl-CoA + 0.21 octadecenoyl-coa + 0.175 linoleoyl-CoA + 0.0387 gamma-Linolenoyl-CoA + 0.118 Arachidonyl-CoA + 0.004 Icosenoyl-CoA + 0.015 (11Z,14Z)-Icosadienoyl-CoA + 1-Acyl-sn-glycero-3-phosphoserine ⇌ CoA + phosphatidylserine  (cytoplasm)
   Genes: (MA-184-459) or (MA-120-272)

8. phosphatidylserine synthase 2, EC 2.7.8.29
   phosphatidylserine + ethanolamine ⇌ l-serine + phosphatidylethanolamine  (cytoplasm)
   Genes: (MA-182-36) or (MA-120-163)

9. Phospholipase D, EC 3.1.4.4
   H2O + phosphatidylethanolamine → H+ + phosphatidate + ethanolamine  (cytoplasm)
   Genes: (MA-173-87) or (MA-213-636) or (MA-326-159)

10. ethanolamine kinase, EC 2.7.1.82
   adenosine 5'-triphosphate + ethanolamine → H+ + adenosine 5'-diphosphate + phosphoryl-ethanolamine  (cytoplasm)
   Genes: MA-090-152

11. phosphatidate cytidylyltransferase, EC 2.7.7.41
   CTP C9H12N3O14P3 + phosphatidate ⇌ H+ + diphosphate + cdpdiacylglycerol  (cytoplasm)
   Genes: (MA-184-22) or (MA-189-89)

12. phospholipase A2, EC 3.1.1.4
   phosphatidylethanolamine + acyl-carrier protein → 2 H+ + l-lysophosphatidylethanolamine + x  (cytoplasm)
   Genes: (MA-073-506) or (MA-101-497) or (MA-067-163) or (MA-101-668)

13. lysophosphatidylcholine acyltransferase, EC 2.3.1.23
   0.202 hexadecanoyl-coa + 0.056 octadecanoyl-coa + 0.0124 Eicosanoyl-CoA + 0.016 Docosanoyl-CoA + 0.228 octadecenoyl-coa + 0.1116 linoleoyl-CoA + 0.121 gamma-Linolenoyl-CoA + 0.225 Arachidonyl-CoA + 0.015 Icosenoyl-CoA + 0.013 (11Z,14Z)-Icosadienoyl-CoA + l-lysophosphatidylethanolamine → CoA + phosphatidylethanolamine  (cytoplasm)
   Genes: (MA-120-272) or (MA-184-459)

14. phosphatidylethanolamine N-methyltransferase, EC 2.1.1.17
   s-adenosyl-l-methionine + phosphatidylethanolamine → H+ + s-adenosyl-l-homocysteine + phosphatidyl-n-methylethanolamines  (cytoplasm)
   Genes: (MA-162-92) or (MA-189-112)

15. methlene-fatty-acyl-phospholipid sythnase, EC 2.1.1.16
   s-adenosyl-l-methionine + phosphatidyl-n-methylethanolamines → H+ + s-adenosyl-l-homocysteine + Phosphatidyl-N-dimethylethanolamine  (cytoplasm)
   Genes: MA-090-442

16. methlene-fatty-acyl-phospholipid sythnase, EC 2.1.1.16
   s-adenosyl-l-methionine + Phosphatidyl-N-dimethylethanolamine → H+ + s-adenosyl-l-homocysteine + phosphatidylcholine  (cytoplasm)
   Genes: MA-090-442

17. Phospholipase D, EC 3.1.4.4
   H2O + phosphatidylcholine → choline + phosphatidate  (cytoplasm)
   Genes: (MA-173-87) or (MA-213-636) or (MA-326-159)

18. choline kinase, EC 2.7.1.32
   adenosine 5'-triphosphate + choline → H+ + adenosine 5'-diphosphate + choline phosphate  (cytoplasm)
   Genes: (MA-027-2) or (MA-182-150)

19. choline-phosphate cytidylyltransferase, EC 2.7.7.15
   H+ + CTP C9H12N3O14P3 + choline phosphate → diphosphate + cdp-choline  (cytoplasm)
   Genes: MA-073-290

20. phosphatidylserine synthase 1, EC 2.7.8.-
   H+ + l-serine + phosphatidylcholine → phosphatidylserine + cardiolipin  (cytoplasm)
   Genes: MA-055-157

21. cardiolipin-specific phospholipase, EC 3.1.1.-
   H2O + cardiolipin → carboxylate + monolysocardiolipin  (cytoplasm)
   Genes: MA-073-687

22. phosphatidylserine decarboxylase, EC 4.1.1.65
   H+ + phosphatidylserine → CO2 + phosphatidylethanolamine  (cytoplasm)
   Genes: (MA-072-348) or (MA-073-672) or (MA-153-479) or (MA-210-286)

23. phospholipase A2, EC 3.1.1.4
   H+ + H2O + phosphatidylethanolamine → 0.202 Palmitic acid + 0.056 octadecanoate + 0.0124 Icosanoic acid + 0.016 Docosanoic acid + 0.228 octadecenoate + 0.1116 linoleate + 0.121 gamma-Linolenic acid + 0.015 Eicosenoic acid + 0.013 Icosadienoic acid + 0.225 arachidonic acid + l-lysophosphatidylethanolamine  (cytoplasm)
   Genes: (MA-073-506) or (MA-101-497) or (MA-067-163) or (MA-101-668)

24. Lysophospholipase, EC 3.1.1.5
   H2O + l-lysophosphatidylethanolamine → H+ + carboxylate + glycerophosphoethanolamine  (cytoplasm)
   Genes: (MA-090-247) or (MA-153-675) or (MA-184-266) or (MA-067-163)

25. glycerophosphoryl diester phosphodiesterase, EC 3.1.4.46
   H2O + glycerophosphoethanolamine → glycerol 3-phosphate + ethanolamine  (cytoplasm)
   Genes: MA-189-415

26. cholinesterase, EC 3.1.1.7
   H2O + acetylcholine → H+ + acetate + choline  (extracellular)
   Genes: MA-213-365

27. Acylglycerone-phosphate reductase, EC 1.1.1.101
   4 H+ + NADPH + acylglycerone phosphates → NADP+ + 1-acyl-sn-glycerol 3-phosphate  (cytoplasm)
   Genes: MA-210-205

28. phosphatidylglycerophosphatase, EC 3.1.3.27
   H+ + H2O + Phosphatidylglycerophosphate → orthophosphate + phosphatidylglycerol  (mitochondrion)
   Genes: MA-112-229

Genes: MA-297-214, MA-090-169, MA-184-87, MA-173-87, MA-213-636, MA-326-159, MA-184-22, MA-189-89, MA-095-2, MA-073-687, MA-120-272, MA-182-36, MA-120-163, MA-072-348, MA-073-672, MA-153-479, MA-210-286, MA-153-630, MA-297-259, MA-184-459, MA-073-506, MA-101-497, MA-067-163, MA-101-668, MA-090-247, MA-153-675, MA-184-266, MA-189-415, MA-090-152, MA-162-92, MA-189-112, MA-090-442, MA-213-365, MA-027-2, MA-182-150, MA-073-290, MA-210-205, MA-112-229, MA-055-157

Subsystem: Lipid Metabolism:Glycerophospholipid metabolism